Pathway: biotin biosynthesis
Organism: Xanthomonas campestris pv. campestris (strain 8004)

Class: Cofactor biosynthesis

Member: 8-amino-7-oxononanoate synthase, gene bioF (XC_0399), UniProt Q4UZN9, EC 2.3.1.47
  6-carboxyhexanoyl-[ACP] + L-alanine + H(+) = (8S)-8-amino-7-oxononanoate + holo-[ACP] + CO2 [RHEA:42288]
  Cofactors: pyridoxal 5'-phosphate
  Evidence for the pathway: by sequence model
Member: Pimeloyl-[acyl-carrier protein] methyl ester esterase, gene bioH (XC_0397), UniProt Q4UZP1, EC 3.1.1.85
  6-carboxyhexanoyl-[ACP] methyl ester + H2O = 6-carboxyhexanoyl-[ACP] + methanol + H(+) [RHEA:42700]
  Location: Cytoplasm
  Evidence for the pathway: by sequence model

Sub-pathway: biotin from 7,8-diaminononanoate
Step 1 of 2: ATP-dependent dethiobiotin synthetase BioD, gene bioD (XC_3646), UniProt Q4UQI6, EC 6.3.3.3
  (7R,8S)-7,8-diammoniononanoate + CO2 + ATP = (4R,5S)-dethiobiotin + ADP + phosphate + 3 H(+) [RHEA:15805]
  Cofactors: Mg(2+)
  Location: Cytoplasm
  Function: Catalyzes a mechanistically unusual reaction, the ATP-dependent insertion of CO2 between the N7 and N8 nitrogen atoms of 7,8-diaminopelargonic acid (DAPA, also called 7,8-diammoniononanoate) to form a ureido ring.
  Evidence for the pathway: by sequence model
Step 2 of 2: Biotin synthase, gene bioB (XC_0400), UniProt Q4UZN8, EC 2.8.1.6
  (4R,5S)-dethiobiotin + (sulfur carrier)-SH + 2 reduced [2Fe-2S]-[ferredoxin] + 2 S-adenosyl-L-methionine = (sulfur carrier)-H + biotin + 2 5'-deoxyadenosine + 2 L-methionine + 2 oxidized [2Fe-2S]-[ferredoxin] [RHEA:22060]
  Cofactors: [4Fe-4S] cluster, [2Fe-2S] cluster
  Function: Catalyzes the conversion of dethiobiotin (DTB) to biotin by the insertion of a sulfur atom into dethiobiotin via a radical-based mechanism.
  Evidence for the pathway: by sequence model
